Organism: Enterobacter agglomerans (Erwinia herbicola) (Pantoea agglomerans)

Sub-pathway: prephenate from chorismate
Step 1 of 1: Monofunctional chorismate mutase, gene aroQ, UniProt P42517, EC 5.4.99.5
  chorismate = prephenate [RHEA:13897] PMID:8335631
  Location: Periplasm
Step 1 of 1: Bifunctional chorismate mutase/prephenate dehydratase, gene pheA, UniProt Q02286, EC 5.4.99.5, 4.2.1.51
  chorismate = prephenate [RHEA:13897]
  prephenate + H(+) = 3-phenylpyruvate + CO2 + H2O [RHEA:21648]
  Location: Cytoplasm
  Function: Catalyzes the Claisen rearrangement of chorismate to prephenate and the decarboxylation/dehydration of prephenate to phenylpyruvate.
  Evidence for the pathway: by similarity
Step 1 of 1: T-protein, gene tyrA, UniProt Q02287, EC 5.4.99.5, 1.3.1.12
  chorismate = prephenate [RHEA:13897]
  prephenate + NAD(+) = 3-(4-hydroxyphenyl)pyruvate + CO2 + NADH [RHEA:13869]
  Location: Cytoplasm

Pathway: prephenate biosynthesis (metabolic intermediate biosynthesis) in Enterobacter agglomerans (Erwinia herbicola) (Pantoea agglomerans).
